MNXR183942: reaction in the MetaNetX namespace

Reaction: alpha-ribazole 5'-phosphate + H(+) + ADP = ATP + alpha-ribazole
Mass and charge balanced.
EC numbers: 2.7.1

The same reaction in each source database:
- MetaCyc RXN-19372: ATP + alpha-ribazole => alpha-ribazole 5'-phosphate + ADP + H+
- ModelSEED rxn41259: ATP + alpha-Ribazole = ADP + H+ + alpha-Ribazole 5'-phosphate
